ATP2B4 (ATPase, Ca++ transporting, plasma membrane 4)
Signalling relations curated in SPIKE. Organism: Homo sapiens.

- Upstream: MYC inhibits (-) ATP2B4 by transcription regulation. MYC putative target genes [Zeller 2006, PMID 17093053]
- Interacts with: DLG2 (IP) [PMID 11274188]; DLG1 [PMID 11274188]; CD22 [PMID 15133509]; CALCA (IP) [PMID 17689535]